Protein complexes predicted from mass spectrometry experiments, hu.MAP 3.0, confidence level 6 of 6 (1 is the highest)
Organism: Homo sapiens
Each line gives the genes, then the name.

ARID3C, CELA2A, ARID3B, ARID3A, CYLD -> Complex 14044.1
AGRP, TK1, CRIP1, MAMDC2 -> Complex 14045.1
KIF21B, PMF1, RUFY3, RUFY2, GLT1D1, RUFY1 -> Complex 14046.1
DDX3X, HOXD4, HOXB4 -> Complex 14047.1
FSHR, KCNK18, FZD8 -> Complex 14048.1
MBD4, PM20D1, KCNJ15 -> Complex 14049.1
O60224, ARNT, SIM1, SIM2, HIF1A, NPAS3, ARNT2 -> Complex 14050.1
CBX4, FCHO1, E2F6, CBX7, CSNK2A2, P35226, PCGF2, BCL6, MAX, CSNK2B, CSNK2A1, PHC1, E2F1, RING1, TFDP1, TFDP2, CBX2, PCGF3, BCORL1, NKAPL, SFMBT2, WBP2NL, BCOR, RNF111, PCGF5, MGA, PHC2, YAF2, RYBP, PHC3, KDM2B, MORC4, AUTS2, ZNF592, USP7, L3MBTL2, SCMH1, RNF2, HSD17B14, PCGF1, HIRIP3, PCGF6, ACTL8, FBRS, CBX8, GPATCH2, PHRF1, ZMYND8, SCML2, USP20 -> Complex 14051.1
RABEP1, CEP192, RABEP2, CPNE5, RABGEF1 -> Complex 14052.1
DHRS3, ADCY7, PIGP, ATP11A, KCNH2, ANO1, TRIM59, SLC4A11, MZB1, CYP4F11, KCNH7 -> Complex 14053.1
KIF5C, MYCL, KIF5B, KLC1, KIF5A, PPIL2, KLC3, RAB11FIP1, RAB11FIP2, SYNE4, KLC2, KLC4, DAPK2 -> Complex 14054.1
SLC16A3, EPPIN, ARL1 -> Complex 14055.1
BCLAF3, SNX16, ERH, EWSR1, ANGEL2, SCAF11, PRMT8 -> Complex 14056.1
UTY, KMT2D, RARRES1, RPL38, PAXIP1, PAGR1, MTIF3, TPX2 -> Complex 14057.1
ACLY, AMPD2, KLHL25 -> Complex 14058.1
VCAM1, PZP, PTPN4 -> Complex 14059.1
ARPP19, IER5L, GSKIP -> Complex 14060.1
MYC, AFF3, BRPF1, MXD4, SYT2, TRMT10A, PLCD4, WDR70 -> Complex 14061.1
OR5H1, TSPAN6, ATP5MC2, CLEC5A -> Complex 14062.1
PRELP, TTC39A, DUOX1 -> Complex 14063.1
P2RX1, TMED8, FUNDC1, GOLPH3L, GPR34, MAFB -> Complex 14064.1
PPARG, FLYWCH2 -> Complex 14065.1
HMGN2, CD96, GBE1, TMEM260 -> Complex 14066.1
GRM7, GRM4, RNF111, CD99L2 -> Complex 14067.1
CSDE1, EIF4H, LARP6, ZNFX1 -> Complex 14068.1
AREG, MCAM, JAG1, TPBG, MEST, SNED1, CD101, IGSF9, CTSZ -> Complex 14069.1
TESPA1, COL1A1, COL3A1, COL1A2, TMEM44, UBXN11, CBLL2, KLF15 -> Complex 14070.1
B7ZAQ6, DGAT1, C3AR1, ALG10, MFSD12, LETMD1, FITM2, TLCD4, ARV1, ELOVL2, ALG5 -> Complex 14071.1
SPATA31D3, SLC19A1, ROM1, MICA, Q5VST9, CD164L2, COLEC11, ULBP1 -> Complex 14072.1
NPHP1, TRAIP -> Complex 14073.1
PRR5-ARHGAP8, ARHGAP8, SLC38A12, HTR3C, SH3GL1, SH3GL2, SH3GL3 -> Complex 14074.1
UBFD1, UFL1, UFM1, TXNDC2, OR6T1, DDRGK1, CDK5RAP3, UBA5, VPS54, UFC1 -> Complex 14075.1
KRT13, DCD, KRT17, CCDC27, FLG2 -> Complex 14076.1
PER2, PER1, CSNK1D, CSNK1E, PER3, GAPVD1, CRY1, FAM110C, HNRNPA1L2, CRY2, ZNF618, SNX22, FBXL3, SNX24 -> Complex 14077.1
ZFP36L2, RNASEL, ANKDD1A, ANKRD52, FBF1, CASKIN1, ASB16, HIF1AN, ANKFY1 -> Complex 14078.1
AVPR1B, PPP4R4, FMN2 -> Complex 14079.1
SGSM2, SEMA7A, MICAL2, PLA2G7, PTPRN, PTPRN2 -> Complex 14080.1
TLR3, OR13J1, SLC41A3 -> Complex 14081.1
METTL2B, NAT16 -> Complex 14082.1
OR52K2, PURB -> Complex 14083.1
